Pathway figure: C-T-P network
Paper: In silico-based screen synergistic drug combinations from herb medicines: a case using Cistanche tubulosa. Jianling Liu, et al. Sci Rep. 2017;7:16364. PMC5703970, Figure 3
Possible Homo sapiens genes, matched automatically to the figure's text: PTGS1, PTGS2, NOS3, TNF, MAPT, NOS2, APP, MMP9, F2, GRIA1, HTR2A, GRIN2B, ADCY1, MMP2, HSPB1, CALM1, NTSR1, AGTR2, TSPO, PRKCD

Caption: C-T-P network. The link is placed between a target and a compound of the 10 different drug combinations if the compound is lighted at the target. The link is placed between a target and a pathway if the pathway is lighted at the target. The information of pathways is obtained by mapping the target proteins to the KEGG pathway database. The letters are node labels.
